Reaction: NADH + 4-hydroxynon-2-enoic acid + H(+) = 4-hydroxynon-2-enal + NAD(+) + H2O
Mass and charge balanced.
Compounds:
- NADH (MNXM10; chebi:57945), C21H27N7O14P2, charge -2, SMILES NC(=O)C1=CN([C@@H]2O[C@H](COP(=O)([O-])OP(=O)([O-])OC[C@H]3O[C@@H](N4C=NC5=C4N=CN=C5N)[C@H](O)[C@@H]3O)[C@@H](O)[C@H]2O)C=CC1
- 4-hydroxynon-2-enoic acid (MNXM151196; chebi:86180), C9H16O3, charge 0, SMILES CCCCCC(O)C=CC(=O)O
- H(+) (MNXM1; mnx:PROTON), H, charge 1, SMILES [H+]
- 4-hydroxynon-2-enal (MNXM1371960; chebi:32585), C9H16O2, charge 0, SMILES CCCCCC(O)C=CC=O
- NAD(+) (MNXM8; chebi:57540), C21H26N7O14P2, charge -1, SMILES NC(=O)C1=CC=C[N+]([C@@H]2O[C@H](COP(=O)([O-])OP(=O)([O-])OC[C@H]3O[C@@H](N4C=NC5=C4N=CN=C5N)[C@H](O)[C@@H]3O)[C@@H](O)[C@H]2O)=C1
- H2O (WATER; mnx:WATER), H2O, charge 0, SMILES [H]O[H]

The same reaction in each source database:
- SABIO-RK: NAD+ + H2O + 4-Hydroxy-2-nonenal = NADH + H+ + 4-Hydroxy-2-nonenoic acid

Names: aldehyde dehydrogenase (NAD(+)); retinal dehydrogenase
EC numbers: 1.2.1.3 (aldehyde dehydrogenase (NAD(+))); 1.2.1.36 (retinal dehydrogenase)
Source identifiers: SABIO-RK 7338
MetaNetX MNXR133383
